Pyridoxine 5'-phosphate biosynthesis in Escherichia coli O7:K1 (strain IAI39 / ExPEC)

Class: Cofactor biosynthesis

Sub-pathway: pyridoxine 5'-phosphate from D-erythrose 4-phosphate
Step 1 of 5: D-erythrose-4-phosphate dehydrogenase, gene epd (ECIAI39_3341), UniProt B7NHY6, EC 1.2.1.72
  D-erythrose 4-phosphate + NAD(+) + H2O = 4-phospho-D-erythronate + NADH + 2 H(+) [RHEA:12056]
  Location: Cytoplasm
  Evidence for the pathway: by sequence model
Step 2 of 5: Erythronate-4-phosphate dehydrogenase, gene pdxB (ECIAI39_2469), UniProt B7NP01, EC 1.1.1.290
  4-phospho-D-erythronate + NAD(+) = (R)-3-hydroxy-2-oxo-4-phosphooxybutanoate + NADH + H(+) [RHEA:18829]
  Location: Cytoplasm
  Function: Catalyzes the oxidation of erythronate-4-phosphate to 3-hydroxy-2-oxo-4-phosphonooxybutanoate.
  Evidence for the pathway: by sequence model
Step 3 of 5: Phosphoserine aminotransferase, gene serC (ECIAI39_2241), UniProt B7NM68, EC 2.6.1.52
  O-phospho-L-serine + 2-oxoglutarate = 3-phosphooxypyruvate + L-glutamate [RHEA:14329]
  4-(phosphooxy)-L-threonine + 2-oxoglutarate = (R)-3-hydroxy-2-oxo-4-phosphooxybutanoate + L-glutamate [RHEA:16573]
  Cofactors: pyridoxal 5'-phosphate
  Location: Cytoplasm
  Function: Catalyzes the reversible conversion of 3-phosphohydroxypyruvate to phosphoserine and of 3-hydroxy-2-oxo-4-phosphonooxybutanoate to phosphohydroxythreonine.
  Evidence for the pathway: by sequence model
Step 4 of 5: 4-hydroxythreonine-4-phosphate dehydrogenase, gene pdxA (ECIAI39_0055), UniProt B7NHF8, EC 1.1.1.262
  4-(phosphooxy)-L-threonine + NAD(+) = 3-amino-2-oxopropyl phosphate + CO2 + NADH [RHEA:32275]
  Cofactors: Zn(2+), Mg(2+), Co(2+)
  Location: Cytoplasm
  Function: Catalyzes the NAD(P)-dependent oxidation of 4-(phosphooxy)-L-threonine (HTP) into 2-amino-3-oxo-4-(phosphooxy)butyric acid which spontaneously decarboxylates to form 3-amino-2-oxopropyl phosphate (AHAP).
  Evidence for the pathway: by sequence model
